Organism: Yarrowia lipolytica (strain CLIB 122 / E 150) (Yeast) (Candida lipolytica)

Member: Cytoplasmic tRNA 2-thiolation protein 2, gene NCS2 (YALI0B10263g), UniProt Q6CF50
  Location: Cytoplasm
  Function: Plays a central role in 2-thiolation of mcm(5)S(2)U at tRNA wobble positions of tRNA(Lys), tRNA(Glu) and tRNA(Gln). May act by forming a heterodimer with NCS6 that ligates sulfur from thiocarboxylated URM1 onto the uridine of tRNAs at wobble position. Prior mcm(5) tRNA modification by the elongator complex is required for 2-thiolation. May also be involved in protein urmylation.
  Evidence for the pathway: by sequence model
Member: Cytoplasmic tRNA 2-thiolation protein 1, gene NCS6 (YALI0D17600g), UniProt Q6C8R5, EC 2.7.7.-
  Location: Cytoplasm
  Function: Plays a central role in 2-thiolation of mcm(5)S(2)U at tRNA wobble positions of tRNA(Lys), tRNA(Glu) and tRNA(Gln). Directly binds tRNAs and probably acts by catalyzing adenylation of tRNAs, an intermediate required for 2-thiolation. It is unclear whether it acts as a sulfurtransferase that transfers sulfur from thiocarboxylated URM1 onto the uridine of tRNAs at wobble position. Prior mcm(5) tRNA modification by the elongator complex is required for 2-thiolation. May also be involved in protein urmylation.
  Evidence for the pathway: by sequence model
Member: Adenylyltransferase and sulfurtransferase UBA4, gene UBA4 (YALI0C18095g), UniProt Q6CBK1, EC 2.7.7.-, 2.8.1.-
  Cofactors: Zn(2+)
  Location: Cytoplasm, cytosol
  Function: Plays a central role in 2-thiolation of mcm(5)S(2)U at tRNA wobble positions of cytosolic tRNA(Lys), tRNA(Glu) and tRNA(Gln). Acts by mediating the C-terminal thiocarboxylation of sulfur carrier URM1. Its N-terminus first activates URM1 as acyl-adenylate (-COAMP), then the persulfide sulfur on the catalytic cysteine is transferred to URM1 to form thiocarboxylation (-COSH) of its C-terminus. The reaction probably involves hydrogen sulfide that is generated from the persulfide intermediate and that acts as a nucleophile towards URM1. Subsequently, a transient disulfide bond is formed. Does not use thiosulfate as sulfur donor; NFS1 probably acting as a sulfur donor for thiocarboxylation reactions. Prior mcm(5) tRNA modification by the elongator complex is required for 2-thiolation. May also be involved in protein urmylation.
  Evidence for the pathway: by sequence model
Member: Ubiquitin-related modifier 1, gene URM1 (YALI0E19481g), UniProt B5FVI0
  Location: Cytoplasm
  Function: Acts as a sulfur carrier required for 2-thiolation of mcm(5)S(2)U at tRNA wobble positions of cytosolic tRNA(Lys), tRNA(Glu) and tRNA(Gln). Serves as sulfur donor in tRNA 2-thiolation reaction by being thiocarboxylated (-COSH) at its C-terminus by the MOCS3 homolog UBA4. The sulfur is then transferred to tRNA to form 2-thiolation of mcm(5)S(2)U. Prior mcm(5) tRNA modification by the elongator complex is required for 2-thiolation. Also acts as a ubiquitin-like protein (UBL) that is covalently conjugated via an isopeptide bond to lysine residues of target proteins such as AHP1. The thiocarboxylated form serves as substrate for conjugation and oxidative stress specifically induces the formation of UBL-protein conjugates.
  Evidence for the pathway: by sequence model

Pathway: 5-methoxycarbonylmethyl-2-thiouridine-tRNA biosynthesis (trna modification) in Yarrowia lipolytica (strain CLIB 122 / E 150) (Yeast) (Candida lipolytica).
